TNK2-AS1 (Homo sapiens): relations recorded in Comparative Toxicogenomics Database

TNK2-AS1 is affected by Lactic Acid [PMID 30851411]; propanal [PMID 26079696]; sodium arsenite [PMID 34032870].